Predicted human protein complexes, hu.MAP 2.0, confidence level 2 of 5 (1 is the highest)

Complex 03023: CTAGE1, CTAGE4, MIA2
Complex 03032: TRIM45, AARSD1
Complex 03036: MAP2K1, MAP2K2, BRAF
Complex 03037: PHACTR4, IFIT2
Complex 03038: TNFRSF1A, TRADD
Complex 03040: ETFRF1, ETFA
Complex 03046: DSP, JUP
Complex 03050: SUCLA2, SUCLG2, SUCLG1
Complex 03051: RBM48, ARMC7
Complex 03057: WIPI2, BCAS3, PHAF1
Complex 03061: ZNF639, ELP6, ELP5
Complex 03066: SAMM50, CHCHD6, CHCHD3, MTX3, IMMT, MTX2
Complex 03067: GBP2, GBP3
Complex 03073: MPHOSPH6, EXOSC10, EXOSC9, EXOSC1, EXOSC7, EXOSC6, EXOSC4, EXOSC5, EXOSC8, EXOSC3, EXOSC2, DIS3L, RBM7, C1D
Complex 03079: TRAF1, TANK
Complex 03080: ANKRD27, NFKBIA, RELB
Complex 03098: GTF3C1, GTF3C3, GTF3C2, GTF3C5, GTF3C4
Complex 03102: CYRIB, CYRIA
Complex 03104: HIF1A, MYH6, ARNT
Complex 03105: MYO5C, MYO5A
Complex 03106: PCBP1, PCBP2, FRK
Complex 03119: BCL2L2, TNIP3
Complex 03120: GTF2A1, GTF2A2, TBPL1
Complex 03121: SKAP1, PAX3
Complex 03130: SETD1B, SETD1A, BOD1L1, CXXC1, BOD1
Complex 03131: SLC25A6, SLC25A3, UQCRC2, TUFM
Complex 03134: PDIA6, HYOU1
Complex 03139: FXR2, FXR1, FMR1
Complex 03144: FKBP1B, TAGLN
Complex 03147: CGB2, CGB1
Complex 03149: UBTD1, GJB7
Complex 03155: TAF7L, TAF3, TAF1
Complex 03157: FOXJ1, RFX3
Complex 03158: KBTBD7, TEFM
Complex 03161: GCLC, GCLM
Complex 03173: PRKCG, PRKCH, PRKCB, PRKCA
Complex 03186: TRIP11, EXOC1, EXOC4, EXOC2, EXOC3, GCC2
Complex 03192: C4orf19, STK24
Complex 03204: UBXN11, KMO, HSPA7
Complex 03228: CNPY4, CHAD